Regulon: fkh2 regulon
Organism: Schizosaccharomyces pombe
Source: Gene Ontology annotations (PomBase)
Regulator gene: SPBC16G5.15c, DNA-binding forkhead transcription factor Fkh2

Activated targets (4):
- klp5 (SPBC2F12.13), kinesin-8 family plus-end directed microtubule motor Klp5: target of RNA polymerase II cis-regulatory region sequence-specific DNA binding, high-throughput direct assay, PMID 40015273; target of DNA-binding transcription activator activity, RNA polymerase II-specific, mutant phenotype, during or as part of mitotic M phase, PMID 15195092
- myp2 (SPAC4A8.05c), Myo3-like myosin II heavy chain myp2: target of DNA-binding transcription activator activity, RNA polymerase II-specific, mutant phenotype, during or as part of mitotic M phase, PMID 15195092
- ark1 (SPCC320.13c), aurora kinase: target of DNA-binding transcription activator activity, RNA polymerase II-specific, mutant phenotype, during or as part of mitotic M phase, PMID 15195092
- ste11 (SPBC32C12.02), DNA-binding transcription factor Ste11: target of DNA-binding transcription activator activity, RNA polymerase II-specific, direct assay, PMID 18059475

Repressed targets (2):
- fkh2 (SPBC16G5.15c), DNA-binding forkhead transcription factor Fkh2: target of RNA polymerase II cis-regulatory region sequence-specific DNA binding, high-throughput direct assay, PMID 40015273; target of DNA-binding transcription repressor activity, RNA polymerase II-specific, experiment, during or as part of G2/M transition of mitotic cell cycle, PMID 18057023
- cdc15 (SPAC20G8.05c), F-BAR domain protein Cdc15: target of DNA-binding transcription repressor activity, RNA polymerase II-specific, experiment, during or as part of G2/M transition of mitotic cell cycle, PMID 18057023

Targets with both effects (1):
- plo1 (SPAC23C11.16), Polo kinase Plo1: target of RNA polymerase II cis-regulatory region sequence-specific DNA binding, high-throughput direct assay, PMID 40015273; target of DNA-binding transcription repressor activity, RNA polymerase II-specific, experiment, during or as part of G2/M transition of mitotic cell cycle, PMID 18057023; target of DNA-binding transcription activator activity, RNA polymerase II-specific, mutant phenotype, during or as part of mitotic M phase, PMID 15195092

Targets with no stated sign (67):
- SPOM_SPAC1071.09C (SPAC1071.09c), putative DNAJC9 family protein: target of RNA polymerase II cis-regulatory region sequence-specific DNA binding, high-throughput direct assay, PMID 40015273
- pun1 (SPAC15A10.09c), SUR7 family protein: target of RNA polymerase II cis-regulatory region sequence-specific DNA binding, high-throughput direct assay, PMID 40015273
- mde6 (SPAC15A10.10), muskelin: target of RNA polymerase II cis-regulatory region sequence-specific DNA binding, high-throughput direct assay, PMID 40015273
- rho4 (SPAC16A10.04), Rho family GTPase Rho4: target of RNA polymerase II cis-regulatory region sequence-specific DNA binding, high-throughput direct assay, PMID 40015273
- gas1 (SPAC19B12.02c), 1,3-beta-glucanosyltransferase Gas1: target of RNA polymerase II cis-regulatory region sequence-specific DNA binding, high-throughput direct assay, PMID 40015273
- bet1 (SPAC23C4.13), SNARE protein Bet1: target of RNA polymerase II cis-regulatory region sequence-specific DNA binding, high-throughput direct assay, PMID 40015273
- bub3 (SPAC23H3.08c), mitotic spindle checkpoint WD repeat protein Bub3: target of RNA polymerase II cis-regulatory region sequence-specific DNA binding, high-throughput direct assay, PMID 40015273
- lrs1 (SPAC26F1.13c), leucine--tRNA (Leu) ligase Lrs1: target of RNA polymerase II cis-regulatory region sequence-specific DNA binding, high-throughput direct assay, PMID 40015273
- SPOM_SPAC26H5.07C (SPAC26H5.07c), seven transmembrane receptor protein: target of RNA polymerase II cis-regulatory region sequence-specific DNA binding, high-throughput direct assay, PMID 40015273
- uso1 (SPAC29E6.03c), ER to Golgi tether Uso1: target of RNA polymerase II cis-regulatory region sequence-specific DNA binding, high-throughput direct assay, PMID 40015273
- nnf1 (SPAC29E6.04), MIS12/MIND complex subunit Nnf1: target of RNA polymerase II cis-regulatory region sequence-specific DNA binding, high-throughput direct assay, PMID 40015273
- dbl4 (SPAC328.02), ubiquitin-protein ligase: target of RNA polymerase II cis-regulatory region sequence-specific DNA binding, high-throughput direct assay, PMID 40015273
- tps1 (SPAC328.03), alpha,alpha-trehalose-phosphate synthase (UDP-forming): target of RNA polymerase II cis-regulatory region sequence-specific DNA binding, high-throughput direct assay, PMID 40015273
- cmc4 (SPAC4F10.22), protein Cmc4: target of RNA polymerase II cis-regulatory region sequence-specific DNA binding, high-throughput direct assay, PMID 40015273
- SPOM_SPACUNK4.15 (SPACUNK4.15), 2',3'-cyclic-nucleotide 3'-phosphodiesterase: target of RNA polymerase II cis-regulatory region sequence-specific DNA binding, high-throughput direct assay, PMID 40015273
- SPOM_SPATRNALYS.05 (SPATRNALYS.05), tRNA-Lys: target of RNA polymerase II cis-regulatory region sequence-specific DNA binding, high-throughput direct assay, PMID 40015273
- rti1 (SPBC119.14), DNA repair and recombination protein: target of RNA polymerase II cis-regulatory region sequence-specific DNA binding, high-throughput direct assay, PMID 40015273
- imp2 (SPBC11C11.02), F-BAR domain protein Imp2: target of RNA polymerase II cis-regulatory region sequence-specific DNA binding, high-throughput direct assay, PMID 40015273
- mef1 (SPBC1306.01c), mitochondrial translation elongation factor G: target of RNA polymerase II cis-regulatory region sequence-specific DNA binding, high-throughput direct assay, PMID 40015273
- trm734 (SPBC1306.02), protein Trm734: target of RNA polymerase II cis-regulatory region sequence-specific DNA binding, high-throughput direct assay, PMID 40015273
- sks2 (SPBC1709.05), ribosome-associated molecular chaperone Sks2: target of RNA polymerase II cis-regulatory region sequence-specific DNA binding, high-throughput direct assay, PMID 40015273
- dus2 (SPBC1709.06), tRNA dihydrouridine synthase Dus2: target of RNA polymerase II cis-regulatory region sequence-specific DNA binding, high-throughput direct assay, PMID 40015273
- rps3002 (SPBC19G7.03c), 40S ribosomal protein eS30: target of RNA polymerase II cis-regulatory region sequence-specific DNA binding, high-throughput direct assay, PMID 40015273
- SPOM_SPBC19G7.04 (SPBC19G7.04), protein-DNA covalent cross-linking repair protein: target of RNA polymerase II cis-regulatory region sequence-specific DNA binding, high-throughput direct assay, PMID 40015273
- uds1 (SPBC27.04), septation protein Uds1: target of RNA polymerase II cis-regulatory region sequence-specific DNA binding, high-throughput direct assay, PMID 40015273
- cay1 (SPBC2F12.12c), cactin: target of RNA polymerase II cis-regulatory region sequence-specific DNA binding, high-throughput direct assay, PMID 40015273
- omh5 (SPBC32H8.08c), Golgi alpha-1,2-mannosyltransferase Omh5: target of RNA polymerase II cis-regulatory region sequence-specific DNA binding, high-throughput direct assay, PMID 40015273
- wdr8 (SPBC32H8.09), WD repeat-containing protein: target of RNA polymerase II cis-regulatory region sequence-specific DNA binding, high-throughput direct assay, PMID 40015273
- wpl1 (SPBC428.17c), WAPL family protein: target of RNA polymerase II cis-regulatory region sequence-specific DNA binding, high-throughput direct assay, PMID 40015273
- cdt1 (SPBC428.18), DNA replication licensing factor Cdt1: target of RNA polymerase II cis-regulatory region sequence-specific DNA binding, high-throughput direct assay, PMID 40015273
- ssb1 (SPBC660.13c), DNA replication factor A subunit Ssb1: target of RNA polymerase II cis-regulatory region sequence-specific DNA binding, high-throughput direct assay, PMID 40015273
- mik1 (SPBC660.14), M phase inhibitor protein kinase Mik1: target of RNA polymerase II cis-regulatory region sequence-specific DNA binding, high-throughput direct assay, PMID 40015273
- tsp0 (SPBC725.10), tspO-like protein: target of RNA polymerase II cis-regulatory region sequence-specific DNA binding, high-throughput direct assay, PMID 40015273
- php2 (SPBC725.11c), CCAAT-binding factor complex subunit Php2: target of RNA polymerase II cis-regulatory region sequence-specific DNA binding, high-throughput direct assay, PMID 40015273
- nbl1 (SPBC725.12), borealin N terminal domain-containing protein: target of RNA polymerase II cis-regulatory region sequence-specific DNA binding, high-throughput direct assay, PMID 40015273
- psf2 (SPBC725.13c), GINS complex subunit Psf2: target of RNA polymerase II cis-regulatory region sequence-specific DNA binding, high-throughput direct assay, PMID 40015273
- arg6 (SPBC725.14), acetylglutamate synthase Arg6: target of RNA polymerase II cis-regulatory region sequence-specific DNA binding, high-throughput direct assay, PMID 40015273
- spo13 (SPCC1183.12), protein Spo13: target of RNA polymerase II cis-regulatory region sequence-specific DNA binding, high-throughput direct assay, PMID 40015273
- ole1 (SPCC1281.06c), acyl-coA desaturase: target of RNA polymerase II cis-regulatory region sequence-specific DNA binding, high-throughput direct assay, PMID 40015273
- fyu1 (SPCC1322.04), UTP-glucose-1-phosphate uridylyltransferase: target of RNA polymerase II cis-regulatory region sequence-specific DNA binding, high-throughput direct assay, PMID 40015273
- wtf13 (SPCC162.04c), wtf meiotic drive antidote Wtf13;wtf meiotic drive poison Wtf13: target of RNA polymerase II cis-regulatory region sequence-specific DNA binding, high-throughput direct assay, PMID 40015273
- mis16 (SPCC1672.10), histone H4 chaperone, CENP-A recruiting complex CENP-A chaperone Mis16: target of RNA polymerase II cis-regulatory region sequence-specific DNA binding, high-throughput direct assay, PMID 40015273
- rpl1902 (SPCC1682.14), 60S ribosomal protein L19: target of RNA polymerase II cis-regulatory region sequence-specific DNA binding, high-throughput direct assay, PMID 40015273
- mug122 (SPCC1682.15), PX/PXA domain protein: target of RNA polymerase II cis-regulatory region sequence-specific DNA binding, high-throughput direct assay, PMID 40015273
- tpi1 (SPCC24B10.21), triose-phosphate isomerase Tpi1: target of RNA polymerase II cis-regulatory region sequence-specific DNA binding, high-throughput direct assay, PMID 40015273
- pog1 (SPCC24B10.22), DNA polymerase: target of RNA polymerase II cis-regulatory region sequence-specific DNA binding, high-throughput direct assay, PMID 40015273
- aly3 (SPCC584.15c), arrestin-related substrate adaptor Aly3: target of RNA polymerase II cis-regulatory region sequence-specific DNA binding, high-throughput direct assay, PMID 40015273
- SPOM_SPCC63.13 (SPCC63.13), DNAJ (Hsp40) chaperone family protein: target of RNA polymerase II cis-regulatory region sequence-specific DNA binding, high-throughput direct assay, PMID 40015273
- eis1 (SPCC63.14), eisosome assembly protein Eis1: target of RNA polymerase II cis-regulatory region sequence-specific DNA binding, high-throughput direct assay, PMID 40015273
- SPOM_SPNCRNA.1033 (SPNCRNA.1033), ncRNA: target of RNA polymerase II cis-regulatory region sequence-specific DNA binding, high-throughput direct assay, PMID 40015273
- SPOM_SPNCRNA.122 (SPNCRNA.122), ncRNA: target of RNA polymerase II cis-regulatory region sequence-specific DNA binding, high-throughput direct assay, PMID 40015273
- SPOM_SPNCRNA.1446 (SPNCRNA.1446), ncRNA: target of RNA polymerase II cis-regulatory region sequence-specific DNA binding, high-throughput direct assay, PMID 40015273
- SPOM_SPNCRNA.1455 (SPNCRNA.1455), ncRNA: target of RNA polymerase II cis-regulatory region sequence-specific DNA binding, high-throughput direct assay, PMID 40015273
- SPOM_SPNCRNA.215 (SPNCRNA.215), ncRNA: target of RNA polymerase II cis-regulatory region sequence-specific DNA binding, high-throughput direct assay, PMID 40015273
- SPOM_SPNCRNA.255 (SPNCRNA.255), ncRNA: target of RNA polymerase II cis-regulatory region sequence-specific DNA binding, high-throughput direct assay, PMID 40015273
- SPOM_SPNCRNA.439 (SPNCRNA.439), ncRNA: target of RNA polymerase II cis-regulatory region sequence-specific DNA binding, high-throughput direct assay, PMID 40015273
- SPOM_SPNCRNA.467 (SPNCRNA.467), ncRNA: target of RNA polymerase II cis-regulatory region sequence-specific DNA binding, high-throughput direct assay, PMID 40015273
- SPOM_SPNCRNA.529 (SPNCRNA.529), ncRNA: target of RNA polymerase II cis-regulatory region sequence-specific DNA binding, high-throughput direct assay, PMID 40015273
- snoZ (SPNCRNA.659), ncRNA: target of RNA polymerase II cis-regulatory region sequence-specific DNA binding, high-throughput direct assay, PMID 40015273
- snoZ8 (SPSNORNA.02), ncRNA: target of RNA polymerase II cis-regulatory region sequence-specific DNA binding, high-throughput direct assay, PMID 40015273
- snoZ7 (SPSNORNA.03), ncRNA: target of RNA polymerase II cis-regulatory region sequence-specific DNA binding, high-throughput direct assay, PMID 40015273
- snoZ5 (SPSNORNA.04), ncRNA: target of RNA polymerase II cis-regulatory region sequence-specific DNA binding, high-throughput direct assay, PMID 40015273
- snoZ4 (SPSNORNA.05), ncRNA: target of RNA polymerase II cis-regulatory region sequence-specific DNA binding, high-throughput direct assay, PMID 40015273
- snoZ3 (SPSNORNA.06), ncRNA: target of RNA polymerase II cis-regulatory region sequence-specific DNA binding, high-throughput direct assay, PMID 40015273
- snoR56 (SPSNORNA.16), ncRNA: target of RNA polymerase II cis-regulatory region sequence-specific DNA binding, high-throughput direct assay, PMID 40015273
- sno12 (SPSNORNA.32), ncRNA: target of RNA polymerase II cis-regulatory region sequence-specific DNA binding, high-throughput direct assay, PMID 40015273
- snR95 (SPSNORNA.47), ncRNA: target of RNA polymerase II cis-regulatory region sequence-specific DNA binding, high-throughput direct assay, PMID 40015273
